# NSMAF
Organism: Homo sapiens
Identifier: Q92636
Protein name: Protein FAN

Regulation collected from pathway and interaction resources:
TNFRSF1A (Tumor necrosis factor receptor superfamily member 1A) activates NSMAF [CancerCellMap, Cui2007, HINT, HPRD, KEGG, Lit-BM-17, NetPath, SPIKE, Wang; PMID 12391233, 17599063, 8808629, 10187805]
ATM (Serine-protein kinase ATM) acts on NSMAF [SPIKE; PMID 17525332]
Signalling regulators without a cited paper, each activates NSMAF: BIRC3, CRADD, MADD, RIPK1, TNF, TRADD, TRAF2 [Wang]; PSMC3 [KEGG]
Signalling regulators without a cited paper, each inhibits NSMAF: NFKB1 [Cui2007, Wang]
FOXP3 (Forkhead box protein P3) regulates transcription of NSMAF [HTRIdb; PMID 20554955]
Binding partners, no direction known: DCP1A [DIP, Lit-BM-17; PMID 26133670]; DCP1B [DIP, Lit-BM-17; PMID 26133670]; GABARAPL1 [HINT, IntAct, SPIKE; PMID 20562859, 33961781]; MAP1LC3A [SPIKE; PMID 20562859]; MAP1LC3B [SPIKE; PMID 20562859]; RACK1 [HPRD, Lit-BM-17, NetPath; PMID 12391233]

Intercellular roles and location: intracellular, receptor
NetPath pathways: Tumor necrosis factor (TNF) alpha